Type: complex
Organism: Homo sapiens

Curated causal relations that act on it:
- MAD2L1BP (MAD2L1-binding protein) destabilizes [this complex] by binding.
  Evidence (PMID 25092294; Homo sapiens, HeLa cell): We have indeed showed that TRIP13 action to disassemble the Cdc20–Mad2 complex requires the presence of p31comet (Fig. 3A). We furthermore found that the joint action of TRIP13 and p31comet is also required for the release of Mad2 from [this complex], for the complete disassembly of [this complex] and for relieving APC/C from checkpoint inhibition (Figs. 3 and and4).4).
- TRIP13 (Pachytene checkpoint protein 2 homolog) destabilizes [this complex] by binding.
  Evidence (PMID 25092294; Homo sapiens, HeLa cell): We have indeed showed that TRIP13 action to disassemble the Cdc20–Mad2 complex requires the presence of p31comet (Fig. 3A). We furthermore found that the joint action of TRIP13 and p31comet is also required for the release of Mad2 from [this complex], for the complete disassembly of [this complex] and for relieving APC/C from checkpoint inhibition (Figs. 3 and and4).4).
- BUB1B (Mitotic checkpoint serine/threonine-protein kinase BUB1 beta) is a component of [this complex].
  Evidence (PMID 25092294; Homo sapiens, HeLa cell): The mitotic (or spindle assembly) checkpoint system delays anaphase until all chromosomes are correctly attached to the mitotic spindle. When the checkpoint is active, a Mitotic Checkpoint Complex ([this complex]) assembles and inhibits the ubiquitin ligase Anaphase-Promoting Complex/Cyclosome (APC/C). [this complex] is composed of the checkpoint proteins Mad2, BubR1, and Bub3 associated with the APC/C activator Cdc20.
- BUB3 (Mitotic checkpoint protein BUB3) is a component of [this complex].
  Evidence (PMID 25092294; Homo sapiens, HeLa cell): The mitotic (or spindle assembly) checkpoint system delays anaphase until all chromosomes are correctly attached to the mitotic spindle. When the checkpoint is active, a Mitotic Checkpoint Complex ([this complex]) assembles and inhibits the ubiquitin ligase Anaphase-Promoting Complex/Cyclosome (APC/C). [this complex] is composed of the checkpoint proteins Mad2, BubR1, and Bub3 associated with the APC/C activator Cdc20.
- CDC20 (Cell division cycle protein 20 homolog) is a component of [this complex].
  Evidence (PMID 25092294; Homo sapiens, HeLa cell): The mitotic (or spindle assembly) checkpoint system delays anaphase until all chromosomes are correctly attached to the mitotic spindle. When the checkpoint is active, a Mitotic Checkpoint Complex ([this complex]) assembles and inhibits the ubiquitin ligase Anaphase-Promoting Complex/Cyclosome (APC/C). [this complex] is composed of the checkpoint proteins Mad2, BubR1, and Bub3 associated with the APC/C activator Cdc20.
- MAD2L1 (Mitotic spindle assembly checkpoint protein MAD2A) is a component of [this complex].
  Evidence (PMID 25092294; Homo sapiens, HeLa cell): The mitotic (or spindle assembly) checkpoint system delays anaphase until all chromosomes are correctly attached to the mitotic spindle. When the checkpoint is active, a Mitotic Checkpoint Complex ([this complex]) assembles and inhibits the ubiquitin ligase Anaphase-Promoting Complex/Cyclosome (APC/C). [this complex] is composed of the checkpoint proteins Mad2, BubR1, and Bub3 associated with the APC/C activator Cdc20.

Regulated entity: MCC
Identifier: SIGNOR-C382
Members: BUB3, BUB1B, CDC20, MAD2L1